Ortholog: 1,2-dihydroxy-3-keto-5-methylthiopentene dioxygenase
KEGG ortholog K08967
Symbol: mtnD, mtnZ, ADI1
EC: 1.13.11.53, 1.13.11.54

[Reactions catalysed]
- 1,2-Dihydroxy-5-(methylthio)pent-1-en-3-one + Oxygen <=> 3-(Methylthio)propanoate + Formate + CO (R07363)
- 1,2-Dihydroxy-5-(methylthio)pent-1-en-3-one + Oxygen <=> 4-Methylthio-2-oxobutanoic acid + Formate (R07364)

[Pathways]
- Cysteine and methionine metabolism (map00270)
- Metabolic pathways (map01100)

[Modules]
- Methionine salvage pathway (M00034)

[Functional classification]
- Enzymes > 1. Oxidoreductases > 1.13  Acting on single donors with incorporation of molecular oxygen (oxygenases) > 1.13.11  With incorporation of two atoms of oxygen > 1.13.11.53  acireductone dioxygenase (Ni2+-requiring)
- Enzymes > 1. Oxidoreductases > 1.13  Acting on single donors with incorporation of molecular oxygen (oxygenases) > 1.13.11  With incorporation of two atoms of oxygen > 1.13.11.54  acireductone dioxygenase [iron(II)-requiring]

[Genes in model organisms]
- Homo sapiens (human): ADI1
- Mus musculus (house mouse): Adi1
- Drosophila melanogaster (fruit fly): Adi1
- Caenorhabditis elegans (nematode): F42F12.4, K07E1.1, T01D1.4
- Saccharomyces cerevisiae (budding yeast): ADI1
- Arabidopsis thaliana (thale cress): ARD3, ATARD2, ARD1, ARD4
- Bacillus subtilis subsp. subtilis 168: mtnD
- Rattus norvegicus (rat): Adi1
- Danio rerio (zebrafish): adi1
- Schizosaccharomyces pombe (fission yeast): adi1
- Oryza sativa japonica (Japanese rice): 107276095, 124459651, ARD, HSFA2D, ARD'_4
- Pseudomonas aeruginosa PAO1: PA1684

[Cross-references]
- COG: COG1791
- GO: 0010308 0010309

[References]
- Dai Y et al. Mechanistic studies of two dioxygenases in the methionine salvage pathway of Klebsiella pneumoniae. Biochemistry 40:6379-87 (2001) doi:10.1021/bi010110y
- Pirkov I et al. A complete inventory of all enzymes in the eukaryotic methionine salvage pathway. FEBS J 275:4111-20 (2008) doi:10.1111/j.1742-4658.2008.06552.x
